diethyl-1,3,6,8-tetrahydro-1,3,6,8-tetraoxobenzo(lmn)(3,8)phenanthroline-2,7-diacetate
organism not stated, Comparative Toxicogenomics Database, MeSH C552250

Diethyl-1,3,6,8-tetrahydro-1,3,6,8-tetraoxobenzo(lmn)(3,8)phenanthroline-2,7-diacetate results in decreased activity of protein:
- PIN1 (PMID 23754278)
